A glycan

[Properties]
* Mass: 6590.1 (Asn)
* Composition: (Gal)12 (GlcNAc)14 (LFuc)5 (Man)3 (Neu5Ac)2 (Asn)1

Name of this glycan: (Gal)12 (GlcNAc)14 (LFuc)5 (Man)3 (Neu5Ac)2 (Asn)1
KEGG glycan G04206

[Cross-references]
* CCSD
* GlyTouCan: G67612NO
* JCGGDB: JCGG-STR000377
